References for The Strapped Calix[4]Pyrrole (SC4P) Family (TC 2.B.59)
============================================================

Cataldo, A., K. Norvaisa, L. Halgreen, S.E. Bodman, K. Bartik, S.J. Butler, and H. Valkenier. (2023). Transmembrane Transport of Inorganic Phosphate by a Strapped Calix[4]pyrrole. J. Am. Chem. Soc. [Epub: Ahead of Print]
Clarke, H.J., E.N. Howe, X. Wu, F. Sommer, M. Yano, M.E. Light, S. Kubik, and P.A. Gale. (2016). Transmembrane Fluoride Transport: Direct Measurement and Selectivity Studies. J. Am. Chem. Soc. 138: 16515-16522.
Davis, J.T., P.A. Gale, and R. Quesada. (2020). Advances in anion transport and supramolecular medicinal chemistry. Chem Soc Rev. [Epub: Ahead of Print]